Relations of Homo sapiens SULT1A4 in PathBank, through Pathway Commons
These relations were computed from reaction records, so a cited paper may support only one of the underlying steps.

SULT1A4 catalyses a step that follows the step catalysed by PAPSS2 [PMID 6139755, 6770210, 6950087, 9576487, 9668121, 9771708 and 5 more].